Category: disease (part 3 of 3)
Organism: Homo sapiens
Source: DisGeNet, type

Members (8462):
- POLR1D, POLR1H, POLR2F, POLR3A, POLR3B, POLR3GL, POLR3K, POMC, POMGNT1, POMGNT2, POMK, POMP, POMT1, POMT2, PON1, PON2, PON3, POP1, POP4, POPDC1, POR, PORCN, POSTN, POT1, POU1F1, POU2AF1, POU2F1, POU3F1, POU3F2, POU3F3, POU3F4, POU4F1, POU4F3, POU5F1, POU6F2, PPA1, PPA2, PPAN, PPARA, PPARD, PPARG, PPARGC1A, PPARGC1B, PPAT, PPBP, PPFIA4, PPFIBP1, PPFIBP2, PPHLN1, PPIA
- PPIB, PPIC, PPID, PPIF, PPL, PPM1B, PPM1D, PPM1E, PPM1F, PPM1G, PPM1K, PPM1L, PPOX, PPP1CB, PPP1CC, PPP1R12B, PPP1R13L, PPP1R14A, PPP1R14B, PPP1R15B, PPP1R17, PPP1R18, PPP1R1A, PPP1R1B, PPP1R3A, PPP1R3B, PPP1R3C, PPP1R9B, PPP2CA, PPP2R1A, PPP2R1B, PPP2R2A, PPP2R2B, PPP2R2C, PPP2R5C, PPP2R5D, PPP3CA, PPP3CB, PPP3CC, PPP3R1, PPP6C, PPT1, PPTC7, PQBP1, PRAF2, PRAME, PRC1, PRCC, PRCD, PRDM1
- PRDM11, PRDM12, PRDM14, PRDM16, PRDM2, PRDM5, PRDM6, PRDM8, PRDX1, PRDX2, PRDX3, PRDX4, PRDX5, PRDX6, PREP, PREPL, PREX2, PRF1, PRG2, PRG4, PRICKLE1, PRICKLE2, PRICKLE3, PRIMA1, PRIMPOL, PRKAA1, PRKAA2, PRKAB1, PRKACA, PRKACB, PRKACG, PRKAG2, PRKAR1A, PRKAR2B, PRKCA, PRKCB, PRKCD, PRKCE, PRKCG, PRKCH, PRKCI, PRKCQ, PRKCSH, PRKCZ, PRKD1, PRKD2, PRKD3, PRKDC, PRKG1, PRKG2
- PRKN, PRKRA, PRL, PRLR, PRMT6, PRMT7, PRNP, PROC, PROCR, PRODH, PRODH2, PROK2, PROKR2, PROM1, PROP1, PROS1, PROX1, PRPF19, PRPF3, PRPF31, PRPF4, PRPF6, PRPF8, PRPH, PRPH2, PRPS1, PRR13, PRRC2A, PRRG1, PRRT1, PRRT2, PRRX1, PRSS1, PRSS12, PRSS16, PRSS2, PRSS23, PRSS3, PRSS56, PRSS8, PRTFDC1, PRTG, PRTN3, PRUNE1, PRUNE2, PRX, PRY, PSAP, PSAT1, PSCA
- PSD, PSD3, PSEN1, PSEN2, PSENEN, PSG5, PSIP1, PSKH2, PSMA2, PSMA4, PSMA5, PSMA6, PSMB1, PSMB10, PSMB2, PSMB4, PSMB5, PSMB8, PSMB9, PSMC3, PSMC3IP, PSMC5, PSMD12, PSMD13, PSMD3, PSMD6, PSMD8, PSME1, PSME2, PSME3, PSME4, PSMG1, PSORS1C1, PSORS1C2, PSPH, PSPN, PSTPIP1, PTAFR, PTBP1, PTCH1, PTCH2, PTCHD1, PTCRA, PTDSS1, PTEN, PTER, PTF1A, PTGDR, PTGDR2, PTGDS
- PTGER1, PTGER2, PTGER3, PTGER4, PTGES, PTGES2, PTGFR, PTGIR, PTGIS, PTGS1, PTGS2, PTH, PTH1R, PTHLH, PTK2, PTK2B, PTK7, PTMA, PTN, PTOV1, PTP4A1, PTP4A3, PTPA, PTPN1, PTPN11, PTPN12, PTPN14, PTPN18, PTPN2, PTPN21, PTPN22, PTPN23, PTPN3, PTPN5, PTPN6, PTPRA, PTPRB, PTPRC, PTPRD, PTPRF, PTPRG, PTPRJ, PTPRK, PTPRN2, PTPRO, PTPRQ, PTPRR, PTPRS, PTPRT, PTPRU
- PTPRZ1, PTRH1, PTRH2, PTRHD1, PTS, PTTG1, PTX3, PUF60, PURA, PURG, PUS1, PUS10, PUS3, PVALB, PVR, PWWP2B, PXDC1, PXDN, PXK, PXN, PYCARD, PYCR1, PYCR2, PYGB, PYGL, PYGM, PYHIN1, PYROXD1, PYY, PZP, QARS1, QDPR, QKI, QPCT, QSOX1, R3HDM2, R3HDML, RAB11A, RAB11B, RAB12, RAB18, RAB1B, RAB21, RAB23, RAB27A, RAB28, RAB2A, RAB30, RAB31, RAB32
- RAB33B, RAB38, RAB39B, RAB3A, RAB3GAP1, RAB3GAP2, RAB40AL, RAB40B, RAB4B, RAB5A, RAB5C, RAB7A, RAB7B, RAB8A, RAB8B, RABGAP1L, RABL6, RAC1, RAC2, RACGAP1, RACK1, RAD21, RAD23A, RAD23B, RAD50, RAD51, RAD51B, RAD51C, RAD51D, RAD52, RAD54B, RAD54L, RAET1L, RAF1, RAG1, RAG2, RAI1, RALBP1, RALGDS, RALGPS1, RALY, RALYL, RAMP1, RAMP2, RAN, RANBP1, RANBP10, RANBP2, RANBP9, RANGAP1
- RANGRF, RAP1A, RAP1B, RAP1GAP, RAP2A, RAPGEF2, RAPGEF3, RAPGEF5, RAPGEF6, RAPH1, RAPSN, RARA, RARB, RARG, RARRES1, RARS1, RARS2, RASA1, RASA2, RASAL2, RASD1, RASD2, RASGEF1B, RASGRF1, RASGRF2, RASGRP1, RASGRP2, RASGRP3, RASL10B, RASL11A, RASSF1, RASSF2, RASSF4, RASSF5, RASSF8, RAX, RAX2, RB1, RB1CC1, RBBP8, RBCK1, RBFOX1, RBFOX2, RBL2, RBM10, RBM12, RBM17, RBM20, RBM26, RBM28
- RBM3, RBM47, RBM7, RBM8A, RBMS3, RBMX, RBMY1A1, RBP1, RBP3, RBP4, RBPJ, RBX1, RCAN1, RCBTB1, RCE1, RCHY1, RCL1, RCN1, RCN2, RCN3, RCOR1, RCSD1, RD3, RDH10, RDH11, RDH12, RDH13, RDH5, RDX, REC8, RECK, RECQL, RECQL4, REEP1, REEP2, REEP5, REEP6, REG4, REL, RELA, RELB, RELL1, RELN, REN, RENBP, REPS2, RERE, REST, RET, RETN
- RETREG1, RETREG2, RETSAT, REV3L, REXO1, RFC1, RFC2, RFC4, RFK, RFLNB, RFT1, RFWD3, RFX2, RFX3, RFX4, RFX5, RFX6, RFXANK, RFXAP, RGCC, RGL1, RGMB, RGN, RGR, RGS1, RGS10, RGS12, RGS17, RGS2, RGS20, RGS3, RGS4, RGS5, RGS7, RGS9, RHAG, RHBDD3, RHBDF2, RHCE, RHD, RHEB, RHO, RHOA, RHOB, RHOBTB1, RHOC, RHOJ, RHOQ, RHPN1, RHPN2
- RIBC2, RIC3, RICTOR, RIF1, RIGI, RIMS1, RIMS2, RIMS3, RIN1, RIN2, RIN3, RINT1, RIOK2, RIOX2, RIPK1, RIPK2, RIPK3, RIPK4, RIPOR2, RIPPLY2, RIT1, RLBP1, RLIM, RLN2, RLN3, RMDN2, RMND1, RMND5B, RNASE3, RNASE4, RNASE6, RNASEH1, RNASEH2A, RNASEH2B, RNASEH2C, RNASEL, RNASET2, RNF103, RNF113A, RNF114, RNF115, RNF123, RNF125, RNF130, RNF135, RNF139, RNF149, RNF168, RNF170, RNF182
- RNF213, RNF216, RNF31, RNF34, RNF39, RNF41, RNF43, RNF6, RNLS, RNPC3, RNPEPL1, ROBO1, ROBO2, ROBO3, ROCK2, ROGDI, ROM1, ROR1, ROR2, RORA, RORB, RORC, ROS1, RP1, RP1L1, RP2, RP9, RPA1, RPAP1, RPE65, RPGR, RPGRIP1, RPGRIP1L, RPH3AL, RPIA, RPL10, RPL10A, RPL11, RPL12, RPL13, RPL13A, RPL14, RPL15, RPL17, RPL18, RPL19, RPL21, RPL23A, RPL24, RPL26
- RPL27, RPL27A, RPL3, RPL31, RPL35, RPL35A, RPL36A, RPL37A, RPL5, RPL6, RPL9P8, RPN2, RPP38, RPRD1A, RPRD2, RPRM, RPS10, RPS14, RPS15, RPS17, RPS19, RPS20, RPS21, RPS23, RPS24, RPS26, RPS27, RPS28, RPS29, RPS3, RPS4X, RPS4Y2, RPS6, RPS6KA1, RPS6KA2, RPS6KA3, RPS6KA4, RPS6KA5, RPS6KA6, RPS6KB1, RPS6KB2, RPS6KC1, RPS7, RPS8, RPS9, RPSA, RPTOR, RRAD, RRAGC, RRAS
- RRAS2, RREB1, RRM1, RRM2, RRM2B, RRP9, RRS1, RS1, RSAD2, RSPH1, RSPH3, RSPH4A, RSPH9, RSPO1, RSPO3, RSPO4, RSPRY1, RSRP1, RSU1, RTBDN, RTEL1, RTKN2, RTL1, RTL6, RTN1, RTN2, RTN4, RTN4IP1, RTN4R, RTP1, RTP3, RTP4, RTTN, RUBCN, RUFY1, RUFY3, RUNX1, RUNX1T1, RUNX2, RUNX3, RUSC2, RUSF1, RXFP1, RXFP2, RXRA, RXRB, RXRG, RXYLT1, RYK, RYR1
- RYR2, RYR3, S100A1, S100A10, S100A11, S100A4, S100A5, S100A6, S100A7, S100A7A, S100A8, S100A9, S100B, S100P, S1PR1, S1PR2, S1PR4, S1PR5, SAA1, SAC3D1, SACS, SAG, SALL1, SALL2, SALL3, SALL4, SAMD11, SAMD12, SAMD4A, SAMD9, SAMD9L, SAMHD1, SAP130, SAP30BP, SAP30L, SAR1B, SARS1, SARS2, SASH1, SASH3, SASS6, SAT1, SATB1, SATB2, SBDS, SBF1, SBF2, SBK1, SBNO1, SBNO2
- SC5D, SCAP, SCAPER, SCARB1, SCARB2, SCARF2, SCD, SCFD1, SCG5, SCGB1A1, SCGB3A1, SCGB3A2, SCML2, SCN10A, SCN11A, SCN1A, SCN1B, SCN2A, SCN2B, SCN3A, SCN3B, SCN4A, SCN4B, SCN5A, SCN8A, SCN9A, SCNN1A, SCNN1B, SCNN1G, SCO1, SCO2, SCP2, SCRIB, SCRN1, SCT, SCYL1, SCYL2, SDC1, SDC3, SDC4, SDCBP, SDCBP2, SDCCAG8, SDF2L1, SDF4, SDHA, SDHAF1, SDHAF2, SDHAF3, SDHB
- SDHC, SDHD, SDR42E1, SDR9C7, SDS, SEC23A, SEC23B, SEC24C, SEC24D, SEC31A, SEC61A1, SEC63, SECISBP2, SECISBP2L, SELE, SELENBP1, SELENOI, SELENOM, SELENON, SELENOP, SELENOS, SELENOW, SELL, SELP, SELPLG, SEM1, SEMA3A, SEMA3B, SEMA3C, SEMA3D, SEMA3E, SEMA3F, SEMA4A, SEMA4F, SEMA5A, SEMA5B, SEMA6D, SEMA7A, SENP6, SEPSECS, SEPTIN11, SEPTIN12, SEPTIN14, SEPTIN2, SEPTIN5, SEPTIN7, SEPTIN9, SERAC1, SERBP1, SERINC2
- SERINC3, SERPINA1, SERPINA10, SERPINA3, SERPINA4, SERPINA5, SERPINA6, SERPINA7, SERPINB10, SERPINB2, SERPINB3, SERPINB4, SERPINB5, SERPINB6, SERPINB7, SERPINB8, SERPINB9, SERPINC1, SERPIND1, SERPINE1, SERPINE2, SERPINF1, SERPINF2, SERPING1, SERPINH1, SERPINI1, SERTAD1, SESN2, SESN3, SET, SETBP1, SETD1A, SETD1B, SETD2, SETD4, SETD5, SETDB1, SETX, SEZ6, SEZ6L, SF1, SF3A1, SF3A3, SF3B1, SF3B4, SFN, SFPQ, SFRP1, SFRP2, SFRP4
- SFRP5, SFSWAP, SFTPA1, SFTPA2, SFTPB, SFTPC, SFTPD, SFXN1, SFXN4, SGCA, SGCB, SGCD, SGCE, SGCG, SGCZ, SGF29, SGIP1, SGK1, SGK2, SGK3, SGO1, SGPL1, SGSH, SH2B1, SH2B3, SH2D1A, SH2D3A, SH3BGRL2, SH3BGRL3, SH3BP1, SH3BP2, SH3KBP1, SH3PXD2A, SH3PXD2B, SH3RF3, SH3TC1, SH3TC2, SHANK1, SHANK2, SHANK3, SHARPIN, SHBG, SHC1, SHCBP1, SHH, SHISA3, SHMT1, SHMT2, SHOC2, SHOX
- SHOX2, SHPK, SHROOM2, SHROOM4, SI, SIDT2, SIGLEC1, SIGLEC5, SIGLEC6, SIGLEC7, SIGMAR1, SIK1, SIK3, SIL1, SIM1, SIM2, SIN3A, SIPA1, SIPA1L1, SIPA1L3, SIRPB1, SIRT1, SIRT2, SIRT3, SIRT5, SIRT7, SIX1, SIX2, SIX3, SIX4, SIX5, SIX6, SKAP1, SKAP2, SKI, SKIC2, SKIC3, SKIL, SKP2, SLA, SLAMF1, SLAMF9, SLC10A1, SLC10A2, SLC10A7, SLC11A1, SLC11A2, SLC12A1, SLC12A2, SLC12A3
- SLC12A5, SLC12A6, SLC12A7, SLC13A4, SLC13A5, SLC14A1, SLC15A2, SLC15A3, SLC15A4, SLC16A1, SLC16A12, SLC16A2, SLC16A6, SLC16A7, SLC16A8, SLC17A1, SLC17A2, SLC17A5, SLC17A6, SLC17A7, SLC17A8, SLC17A9, SLC18A1, SLC18A2, SLC18A3, SLC19A1, SLC19A2, SLC19A3, SLC1A1, SLC1A2, SLC1A3, SLC1A4, SLC1A5, SLC1A6, SLC1A7, SLC20A1, SLC20A2, SLC22A1, SLC22A12, SLC22A15, SLC22A16, SLC22A2, SLC22A23, SLC22A24, SLC22A3, SLC22A4, SLC22A5, SLC22A6, SLC22A8, SLC22A9
- SLC23A1, SLC23A2, SLC23A3, SLC24A1, SLC24A3, SLC24A4, SLC24A5, SLC25A1, SLC25A10, SLC25A11, SLC25A12, SLC25A13, SLC25A15, SLC25A19, SLC25A20, SLC25A22, SLC25A24, SLC25A26, SLC25A27, SLC25A29, SLC25A3, SLC25A30, SLC25A32, SLC25A37, SLC25A38, SLC25A4, SLC25A42, SLC25A45, SLC25A46, SLC25A51, SLC26A1, SLC26A10P, SLC26A2, SLC26A3, SLC26A4, SLC26A5, SLC26A7, SLC26A8, SLC26A9, SLC27A2, SLC27A4, SLC27A5, SLC28A1, SLC29A1, SLC29A3, SLC2A1, SLC2A10, SLC2A13, SLC2A2, SLC2A3
- SLC2A4, SLC2A5, SLC2A9, SLC30A1, SLC30A10, SLC30A2, SLC30A3, SLC30A4, SLC30A6, SLC30A7, SLC30A8, SLC30A9, SLC31A1, SLC32A1, SLC33A1, SLC34A1, SLC34A2, SLC34A3, SLC35A1, SLC35A2, SLC35A3, SLC35C1, SLC35D1, SLC35G2, SLC36A2, SLC37A4, SLC38A2, SLC38A8, SLC38A9, SLC39A1, SLC39A12, SLC39A13, SLC39A14, SLC39A3, SLC39A4, SLC39A5, SLC39A6, SLC39A8, SLC3A1, SLC3A2, SLC40A1, SLC41A1, SLC43A2, SLC43A3, SLC44A2, SLC44A4, SLC45A1, SLC45A2, SLC46A1, SLC49A4
- SLC4A1, SLC4A10, SLC4A11, SLC4A2, SLC4A4, SLC4A7, SLC51A, SLC51B, SLC52A1, SLC52A2, SLC52A3, SLC5A1, SLC5A2, SLC5A3, SLC5A5, SLC5A7, SLC5A8, SLC66A2, SLC66A3, SLC67A1, SLC6A1, SLC6A11, SLC6A12, SLC6A13, SLC6A14, SLC6A15, SLC6A17, SLC6A18, SLC6A19, SLC6A2, SLC6A20, SLC6A3, SLC6A4, SLC6A5, SLC6A6, SLC6A8, SLC6A9, SLC7A1, SLC7A10, SLC7A11, SLC7A14, SLC7A5, SLC7A7, SLC7A8, SLC7A9, SLC8A1, SLC8A3, SLC9A1, SLC9A2, SLC9A3
- SLC9A6, SLC9A8, SLCO1A2, SLCO1B1, SLCO1B3, SLCO1C1, SLCO2A1, SLCO2B1, SLCO3A1, SLFN14, SLIT2, SLIT3, SLITRK1, SLITRK2, SLITRK5, SLITRK6, SLK, SLMAP, SLPI, SLURP1, SLX4, SMAD1, SMAD2, SMAD3, SMAD4, SMAD5, SMAD6, SMAD7, SMAD9, SMARCA1, SMARCA2, SMARCA4, SMARCA5, SMARCAD1, SMARCAL1, SMARCB1, SMARCC1, SMARCD1, SMARCD2, SMARCE1, SMC1A, SMC1B, SMC2, SMC3, SMC5, SMC6, SMCHD1, SMG1, SMG9, SMIM43
- SMN1, SMO, SMOC1, SMOC2, SMOX, SMPD1, SMPD3, SMPD4, SMPDL3A, SMPX, SMS, SMTN, SMYD2, SMYD3, SMYD4, SNAI1, SNAI2, SNAI3, SNAP23, SNAP25, SNAP29, SNCA, SNCAIP, SNCB, SNCG, SND1, SNIP1, SNRK, SNRNP200, SNRNP70, SNRPB, SNRPB2, SNRPD3, SNRPE, SNRPG, SNRPN, SNTA1, SNTG2, SNX10, SNX14, SNX18, SNX31, SNX5, SNX7, SNX8, SOAT1, SOBP, SOCS1, SOCS2, SOCS3
- SOD1, SOD2, SOD3, SON, SORBS1, SORCS1, SORCS2, SORD, SORL1, SORT1, SOS1, SOS2, SOST, SOX10, SOX11, SOX15, SOX17, SOX18, SOX2, SOX3, SOX30, SOX4, SOX5, SOX6, SOX9, SP1, SP110, SP140, SP3, SP4, SP5, SP7, SP8, SPACA7, SPAG1, SPAG17, SPAG5, SPAG6, SPARC, SPARCL1, SPART, SPAST, SPATA18, SPATA21, SPATA7, SPDEF, SPECC1L, SPEG, SPEN, SPG11
- SPG21, SPG7, SPHK1, SPHK2, SPI1, SPIB, SPIDR, SPIN2A, SPINK1, SPINK5, SPINT2, SPMIP5, SPN, SPNS3, SPOCD1, SPOCK1, SPON2, SPOP, SPP1, SPR, SPRED1, SPRED2, SPRR1A, SPRR2A, SPRR2B, SPRTN, SPRY1, SPRY2, SPRY4, SPSB4, SPTA1, SPTAN1, SPTB, SPTBN1, SPTBN2, SPTBN4, SPTLC1, SPTLC2, SPZ1, SQLE, SQSTM1, SRA1, SRARP, SRC, SRCAP, SRCIN1, SRD5A1, SRD5A2, SRD5A3, SREBF1
- SREBF2, SRF, SRGAP1, SRGAP3, SRGN, SRI, SRM, SRMS, SRP54, SRP68, SRP72, SRPK2, SRPX2, SRR, SRRT, SRSF1, SRSF10, SRSF2, SRSF3, SRSF5, SRSF6, SRSF9, SRY, SS18, SSBP1, SSBP2, SSNA1, SSR2, SSR4, SST, SSTR1, SSTR2, SSTR3, SSTR4, SSTR5, SSUH2, SSX1, SSX2, ST14, ST18, ST3GAL1, ST3GAL3, ST3GAL4, ST3GAL5, ST6GAL1, ST6GALNAC1, ST6GALNAC2, ST6GALNAC5, ST8SIA1, ST8SIA2
- ST8SIA4, STAB1, STAB2, STAC, STAC3, STAG1, STAG2, STAG3, STAG3L1, STAM, STAMBP, STAP1, STAR, STARD10, STARD13, STARD3, STARD8, STAT1, STAT2, STAT3, STAT4, STAT5A, STAT5B, STAT6, STAU2, STC2, STEAP3, STEAP4, STH, STIL, STIM1, STIM2, STING1, STIP1, STK10, STK11, STK26, STK3, STK31, STK32A, STK32B, STK32C, STK33, STK36, STK38, STK39, STK4, STK40, STKLD1, STMN1
- STN1, STOM, STOML2, STON2, STOX1, STPG1, STRA6, STRADA, STRADB, STRAP, STRBP, STRC, STS, STT3A, STT3B, STUB1, STX11, STX12, STX16, STX17, STX1A, STX1B, STX2, STX3, STX5, STX6, STXBP1, STXBP2, STYK1, SUCLA2, SUCLG1, SUCLG2, SUFU, SUGCT, SULF1, SULF2, SULT1A1, SULT1C3, SULT1E1, SULT2A1, SULT2B1, SULT4A1, SUMF1, SUMO1, SUMO4, SUN5, SUOX, SUPV3L1, SURF1, SURF4
- SUSD3, SUV39H2, SUZ12, SV2A, SVIL, SYCE1, SYCP1, SYCP3, SYDE1, SYK, SYMPK, SYN1, SYN2, SYN3, SYNCRIP, SYNE1, SYNE2, SYNE4, SYNGAP1, SYNGR1, SYNJ1, SYNJ2, SYNPO2, SYNRG, SYP, SYT11, SYT13, SYT14, SYT2, SYT3, SYT4, SYT9, SZT2, TAAR1, TAAR6, TAB1, TAB2, TAC1, TAC3, TACC1, TACC2, TACC3, TACO1, TACR1, TACR3, TACSTD2, TAF1, TAF13, TAF15, TAF1A
- TAF1D, TAF1L, TAF2, TAF4B, TAF6, TAF9, TAFA4, TAFAZZIN, TAGAP, TAGLN, TAGLN2, TAGLN3, TAL1, TAL2, TALDO1, TANGO2, TANK, TAOK1, TAOK3, TAP1, TAP2, TAPBP, TAPT1, TARDBP, TARS1, TARS2, TAS1R3, TAS2R13, TAS2R16, TAS2R38, TAS2R60, TAT, TATDN1, TAX1BP1, TAX1BP3, TBC1D1, TBC1D2, TBC1D20, TBC1D23, TBC1D24, TBC1D4, TBC1D7, TBC1D9, TBC1D9B, TBCA, TBCD, TBCE, TBCK, TBK1, TBKBP1
- TBL1X, TBL1XR1, TBL2, TBP, TBR1, TBX1, TBX15, TBX18, TBX19, TBX20, TBX21, TBX22, TBX3, TBX4, TBX5, TBX6, TBXA2R, TBXAS1, TBXT, TCAP, TCEA2, TCEAL7, TCERG1L, TCF12, TCF15, TCF19, TCF20, TCF21, TCF3, TCF4, TCF7, TCF7L1, TCF7L2, TCHH, TCHP, TCIRG1, TCL1A, TCL1B, TCN1, TCN2, TCOF1, TCP1, TCTN1, TCTN2, TCTN3, TDO2, TDP1, TDP2, TDRD7, TEAD1
- TEAD2, TEC, TECPR2, TECR, TECRL, TECTA, TEF, TEK, TEKT4, TEKT5, TELO2, TENM1, TENM2, TENM3, TENM4, TEP1, TERF2, TERF2IP, TERT, TES, TESK1, TESK2, TET1, TET2, TET3, TEX11, TEX14, TF, TFAM, TFAP2A, TFAP2B, TFAP2C, TFAP2D, TFB1M, TFCP2, TFDP1, TFDP2, TFE3, TFEB, TFEC, TFF1, TFF2, TFF3, TFG, TFPI, TFPI2, TFR2, TFRC, TG, TGDS
- TGFA, TGFB1, TGFB2, TGFB3, TGFBI, TGFBR1, TGFBR2, TGFBR3, TGIF1, TGM1, TGM2, TGM3, TGM5, TGM6, TH, THADA, THAP1, THAP3, THBD, THBS1, THBS2, THBS3, THEM4, THEMIS, THEMIS2, THG1L, THOC2, THOC5, THOC6, THPO, THRA, THRB, THRSP, THSD4, THSD7B, THY1, THYN1, TIA1, TIAL1, TIAM1, TIAM2, TICAM1, TICAM2, TICRR, TIMD4, TIMELESS, TIMM10, TIMM50, TIMM8A, TIMMDC1
- TIMP1, TIMP2, TIMP3, TIMP4, TINAG, TINF2, TIPARP, TIRAP, TJP2, TJP3, TK1, TK2, TKFC, TKT, TLCD5, TLE1, TLE3, TLE4, TLE5, TLE6, TLK1, TLK2, TLL1, TLL2, TLN1, TLR1, TLR10, TLR2, TLR3, TLR4, TLR5, TLR6, TLR7, TLR8, TLR9, TLX1, TLX3, TM4SF20, TM6SF1, TM6SF2, TMBIM1, TMBIM4, TMC1, TMC6, TMC8, TMCO1, TMED1, TMED2, TMED7, TMEFF2
- TMEM106A, TMEM106B, TMEM107, TMEM117, TMEM125, TMEM126A, TMEM126B, TMEM127, TMEM132B, TMEM132D, TMEM132E, TMEM135, TMEM138, TMEM140, TMEM151A, TMEM151B, TMEM161A, TMEM164, TMEM165, TMEM17, TMEM18, TMEM184B, TMEM185A, TMEM216, TMEM230, TMEM231, TMEM237, TMEM240, TMEM245, TMEM25, TMEM30B, TMEM37, TMEM38B, TMEM39A, TMEM43, TMEM45A, TMEM59L, TMEM63A, TMEM65, TMEM67, TMEM70, TMEM98, TMF1, TMIE, TMLHE, TMOD1, TMPO, TMPRSS15, TMPRSS2, TMPRSS3
- TMPRSS4, TMPRSS6, TMPRSS7, TMSB10, TMSB4X, TMT1A, TMTC2, TMTC3, TMTC4, TNC, TNF, TNFAIP1, TNFAIP2, TNFAIP3, TNFAIP6, TNFAIP8, TNFRSF10A, TNFRSF10B, TNFRSF10C, TNFRSF11A, TNFRSF11B, TNFRSF12A, TNFRSF13B, TNFRSF13C, TNFRSF14, TNFRSF18, TNFRSF19, TNFRSF1A, TNFRSF1B, TNFRSF21, TNFRSF4, TNFRSF8, TNFRSF9, TNFSF10, TNFSF11, TNFSF12, TNFSF13, TNFSF14, TNFSF15, TNFSF4, TNFSF9, TNIK, TNIP1, TNK1, TNK2, TNNC1, TNNC2, TNNI2, TNNI3, TNNI3K
- TNNT1, TNNT2, TNNT3, TNPO2, TNPO3, TNR, TNRC6A, TNRC6B, TNS1, TNS4, TNXB, TOB1, TOB2, TOE1, TOM1, TOM1L1, TOMM40, TOMM40L, TOMT, TONSL, TOP1, TOP2A, TOP2B, TOP3B, TOPBP1, TOPORS, TOR1A, TOR1AIP1, TOR1B, TOR4A, TOX3, TP53, TP53BP2, TP53I3, TP53RK, TP63, TP73, TPBG, TPCN1, TPD52, TPD52L1, TPH1, TPH2, TPI1, TPK1, TPM1, TPM2, TPM3, TPM4, TPMT
- TPO, TPP1, TPPP, TPR, TPRKB, TPRN, TPSAB1, TPT1, TPTE, TPX2, TRA, TRA2A, TRA2B, TRAC, TRAF1, TRAF3, TRAF3IP1, TRAF3IP2, TRAF3IP3, TRAF4, TRAF5, TRAF6, TRAF7, TRAFD1, TRAIP, TRAK1, TRAK2, TRAP1, TRAPPC1, TRAPPC10, TRAPPC11, TRAPPC12, TRAPPC2, TRAPPC6B, TRAPPC8, TRAPPC9, TRB, TRDN, TREH, TREM1, TREM2, TREML1, TRERF1, TREX1, TRH, TRHR, TRIB1, TRIB3, TRIM10, TRIM2
- TRIM22, TRIM24, TRIM27, TRIM29, TRIM31, TRIM32, TRIM33, TRIM36, TRIM37, TRIM40, TRIM44, TRIM5, TRIM59, TRIM63, TRIM8, TRIML1, TRIO, TRIOBP, TRIP11, TRIP13, TRIP4, TRIT1, TRMT1, TRMT10A, TRMT10C, TRMT2A, TRMT5, TRMU, TRNP1, TRNT1, TRPA1, TRPC3, TRPC4, TRPC6, TRPC7, TRPM1, TRPM2, TRPM3, TRPM4, TRPM6, TRPM7, TRPM8, TRPS1, TRPV1, TRPV3, TRPV4, TRPV6, TRRAP, TSC1, TSC2
- TSC22D1, TSC22D3, TSC22D4, TSEN15, TSEN2, TSEN34, TSEN54, TSFM, TSG101, TSHB, TSHR, TSHZ1, TSHZ3, TSKS, TSLP, TSNARE1, TSNAX, TSPAN12, TSPAN18, TSPAN2, TSPAN4, TSPAN7, TSPAN8, TSPEAR, TSPO, TSPY1, TSPYL1, TSPYL2, TSPYL4, TSR2, TST, TSTD3, TTBK1, TTBK2, TTC12, TTC19, TTC21B, TTC3, TTC36, TTC39A, TTC7A, TTC8, TTC9, TTC9B, TTC9C, TTF1, TTI2, TTK, TTLL10, TTLL3
- TTLL5, TTLL9, TTN, TTPA, TTR, TUB, TUBA1A, TUBA1B, TUBA1C, TUBA4A, TUBA8, TUBB, TUBB1, TUBB2A, TUBB2B, TUBB3, TUBB4A, TUBB6, TUBB8, TUBG1, TUBGCP3, TUBGCP4, TUBGCP6, TUFM, TUFT1, TULP1, TULP3, TUSC3, TWIST1, TWIST2, TWNK, TWSG1, TXN, TXN2, TXNDC15, TXNDC17, TXNDC5, TXNIP, TXNL4A, TXNRD1, TXNRD2, TYK2, TYMP, TYMS, TYR, TYROBP, TYRP1, U2AF1, U2SURP, UBA1
- UBA5, UBA7, UBAC2, UBAP2, UBASH3A, UBB, UBD, UBE2A, UBE2C, UBE2E1, UBE2E2, UBE2H, UBE2I, UBE2L3, UBE2L6, UBE2T, UBE3A, UBE3B, UBE3C, UBIAD1, UBQLN2, UBR1, UBR4, UBR5, UBR7, UBTF, UBXN1, UCHL1, UCK2, UCN, UCN2, UCN3, UCP1, UCP2, UCP3, UFD1, UFM1, UFSP2, UGCG, UGDH, UGT1A1, UGT1A3, UGT1A4, UGT1A6, UGT1A9, UGT2B10, UGT2B15, UGT2B17, UGT2B7, UGT3A2
- UHMK1, UHRF1, UHRF2, ULBP2, ULBP3, ULK1, ULK2, ULK4, UMOD, UMPS, UNC119, UNC13A, UNC13B, UNC13D, UNC45B, UNC5C, UNC5CL, UNC80, UNC93B1, UNG, UPB1, UPF3B, UPK1B, UPK2, UPK3A, UPP1, UPP2, UQCC1, UQCC2, UQCC3, UQCRB, UQCRC2, UQCRFS1, UQCRQ, URI1, URM1, UROC1, UROD, USB1, USF1, USH1C, USH1G, USH2A, USO1, USP13, USP18, USP2, USP27X, USP28, USP46
- USP48, USP54, USP6, USP6NL, USP7, USP8, USP9X, USP9Y, UST, UTP20, UTP25, UTP4, UTRN, UTS2, UTS2R, UVSSA, UXT, VAC14, VAMP1, VAMP2, VAMP7, VAMP8, VANGL1, VANGL2, VAPA, VAPB, VARS2, VASN, VASP, VAV1, VAV3, VAX1, VCAM1, VCAN, VCL, VCP, VCY1B, VDAC1, VDAC2, VDR, VEGFA, VEGFB, VEGFC, VEGFD, VGF, VGLL2, VHL, VIL1, VIM, VIP
- VIPAS39, VIPR1, VIPR2, VKORC1, VLDLR, VMA12, VMA21, VMA22, VMO1, VNN1, VNN2, VOPP1, VPREB1, VPS11, VPS13A, VPS13B, VPS13C, VPS18, VPS26A, VPS33A, VPS33B, VPS35, VPS37A, VPS39, VPS45, VPS4B, VPS52, VPS53, VPS72, VPS8, VRK1, VRK2, VRTN, VSIG4, VSIR, VSNL1, VSTM4, VSX1, VSX2, VTI1A, VTN, VWA2, VWA3A, VWA3B, VWF, WAC, WARS1, WARS2, WAS, WASF1
- WASF3, WASHC4, WASHC5, WASL, WBP2, WBP4, WDCP, WDFY3, WDPCP, WDR1, WDR11, WDR12, WDR17, WDR19, WDR20, WDR26, WDR35, WDR36, WDR45, WDR45B, WDR46, WDR48, WDR53, WDR62, WDR72, WDR73, WDR74, WDR77, WDR81, WDR88, WEE1, WEE2, WFDC1, WFDC2, WFS1, WHR1, WHRN, WIF1, WIPF1, WIPI1, WLS, WNK1, WNK3, WNK4, WNT1, WNT10A, WNT10B, WNT11, WNT16, WNT2
- WNT2B, WNT3, WNT3A, WNT4, WNT5A, WNT5B, WNT7A, WNT8A, WNT8B, WRAP53, WRN, WSCD1, WT1, WWC1, WWOX, WWTR1, XAF1, XAGE1B, XBP1, XDH, XIAP, XIRP1, XK, XKR4, XKRY, XPA, XPC, XPNPEP2, XPNPEP3, XPO1, XPO5, XPO6, XPR1, XRCC1, XRCC2, XRCC3, XRCC4, XRCC5, XRCC6, XYLT1, XYLT2, YAP1, YARS1, YARS2, YBX1, YEATS4, YES1, YIF1A, YIPF3, YJEFN3
- YME1L1, YPEL3, YTHDF2, YWHAE, YWHAG, YWHAH, YWHAQ, YWHAZ, YY1, YY1AP1, YY2, ZAP70, ZBED1, ZBTB11, ZBTB16, ZBTB18, ZBTB20, ZBTB24, ZBTB3, ZBTB4, ZBTB40, ZBTB42, ZBTB7A, ZBTB7B, ZBTB8B, ZC3H11A, ZC3H12C, ZC3H14, ZC3HC1, ZC4H2, ZCCHC14, ZCCHC2, ZCCHC8, ZDBF2, ZDHHC13, ZDHHC15, ZDHHC2, ZDHHC23, ZDHHC4, ZDHHC7, ZDHHC8, ZDHHC9, ZEB1, ZEB2, ZFAND3, ZFAND5, ZFAND6, ZFAT, ZFC3H1, ZFHX3
- ZFHX4, ZFP36, ZFP36L2, ZFP37, ZFP57, ZFP64, ZFPM2, ZFR2, ZFTA, ZFYVE16, ZFYVE26, ZFYVE27, ZIC1, ZIC2, ZIC3, ZIC5, ZIM2, ZKSCAN3, ZKSCAN4, ZMIZ1, ZMPSTE24, ZMYM2, ZMYM3, ZMYM4, ZMYM5, ZMYND10, ZMYND11, ZMYND15, ZNF141, ZNF148, ZNF155, ZNF160, ZNF169, ZNF177, ZNF205, ZNF217, ZNF22, ZNF23, ZNF232, ZNF25, ZNF267, ZNF277, ZNF281, ZNF292, ZNF318, ZNF331, ZNF335, ZNF365, ZNF366, ZNF385D
- ZNF408, ZNF41, ZNF423, ZNF43, ZNF430, ZNF432, ZNF436, ZNF438, ZNF442, ZNF469, ZNF471, ZNF480, ZNF513, ZNF526, ZNF530, ZNF532, ZNF536, ZNF540, ZNF541, ZNF546, ZNF559, ZNF560, ZNF565, ZNF569, ZNF572, ZNF592, ZNF593, ZNF606, ZNF624, ZNF644, ZNF646, ZNF668, ZNF674, ZNF683, ZNF687, ZNF699, ZNF711, ZNF74, ZNF750, ZNF75A, ZNF765, ZNF804A, ZNF81, ZNF816, ZNF831, ZNHIT1, ZNHIT2, ZNHIT3, ZNHIT6, ZNRF3
- ZP1, ZP2, ZP3, ZRSR2, ZSCAN16, ZSCAN22, ZSCAN31, ZSCAN5A, ZSWIM6, ZSWIM9, ZW10, ZZZ3